RMI1 (SGD:S000005945)
GO-CAM causal activity model. Organism: Saccharomyces cerevisiae S288C.

Annotated activities:
- RMI1 has enzyme activator activity [direct assay: PMID 17693398]
- RMI1 has four-way junction DNA binding [direct assay: PMID 15899853]
- RMI1 acts in positive regulation of DNA binding [direct assay: PMID 17693398]
- RMI1 acts in DNA topological change [direct assay: PMID 22885009]
- RMI1 acts in DNA damage response [genetic interaction: PMID 15889139]
- RMI1 has single-stranded DNA binding [direct assay: PMID 15899853]
Other statements:
- RMI1 (located in cytoplasm) [high throughput direct assay: PMID 14562095]
- RMI1 (located in nuclear replication fork) [direct assay: PMID 23036200]
- RMI1 (located in nucleus) [high throughput direct assay: PMID 14562095]
- RMI1 (part of RecQ family helicase-topoisomerase III complex) [direct assay: PMID 15899853]